# interferon epsilon
KEGG ortholog K05442
Symbol: IFNE

Pathways
  Cytokine-cytokine receptor interaction (map04060)
  RIG-I-like receptor signaling pathway (map04622)
  JAK-STAT signaling pathway (map04630)

Functional classification
  KEGG Orthology (KO) > Brite Hierarchies > Protein families: signaling and cellular processes > Cytokines and neuropeptides
  Cytokines and neuropeptides > Cytokines > Interferons

Genes in model organisms
  Homo sapiens (human): IFNE
  Mus musculus (house mouse): Ifne
  Rattus norvegicus (rat): Ifne

Cross-references
  GO: 0005132

References
  Fensterl V and Sen GC. Interferons and viral infections. Biofactors 35:14-20 (2009) doi:10.1002/biof.6
  Hardy MP et al. Characterization of the type I interferon locus and identification of novel genes. Genomics 84:331-45 (2004) doi:10.1016/j.ygeno.2004.03.003
